EC 7.4.2.14: ABC-type antigen peptide transporter (BRENDA) (part 1 of 2)

Schoelz, C.; Tampe, R. The peptide-loading complex - antigen translocation and MHC class I loading (2009), Biol. Chem., 390, 783-794 .
Organisms: Homo sapiens, Mus musculus, Rattus norvegicus
Protein: TAP1 (Q03518), TAP2 (Q03519) (TAP1 and TAP2 subunits) [Homo sapiens]; Tap1 (P21958), Tap2 (P36371) (TAP1 and TAP2 subunits) [Mus musculus]; Tap1 (P36370), Tap2 (P36372) (TAP1 and TAP2 subunits) [Rattus norvegicus]
Reaction and mechanism: ATP + H2O + antigen peptide[side 1] = ADP + phosphate + antigen peptide[side 2] (the hydrolysis cycle starts with ATP binding to monomeric NBDs, followed by dimerization and sequential hydrolysis of both ATP molecules. After ATP hydrolysis and phosphate release, the dimer disengages and ADP is replaced by new ATP, reaction mechanism, detailed overview) [Mus musculus, Homo sapiens, Rattus norvegicus]
Natural substrates and products: ATP + H2O + antigen peptide[side 1] -> ADP + phosphate + antigen peptide[side 2] [Mus musculus, Homo sapiens, Rattus norvegicus]; TAP transports proteasomal degradation products into the ER lumen for loading onto MHC class I molecules. Analysis of the translocation machinery is the peptide-binding event and its allosteric coupling with ATP hydrolysis, overview [Mus musculus, Homo sapiens, Rattus norvegicus]
Substrates and products: importance of the three N-terminal and the last C-terminal residues in substrate recognition. The remaining residues do not significantly contribute to peptide binding, thus maximizing the pool of protein fragments presented on MHC I molecules [Homo sapiens]
Cofactors: ATP (TAP comprises two asymmetric ATPase sites) [Mus musculus, Homo sapiens, Rattus norvegicus]
Metals and ions: Mg2+ (required) [Mus musculus, Homo sapiens, Rattus norvegicus]
Function: evolution (the enzyme belongs to the ABC transporters, which have a conserved architecture of two transmembrane domains (TMDs) and two cytosolic nucleotide-binding domains (NBD). These domains can be expressed individually or can be arranged on a single polypeptide chain. While the TMDs of ABC import and export systems show diversity in their structural organization, the NBDs are highly conserved. The species-dependent differences in substrate specificity correlate with the epitope repertoire presented by MHC class I molecules, reflecting a co-evolution of TAP, MHC, and the T-cell receptor) [Mus musculus, Homo sapiens, Rattus norvegicus]; metabolism (the enzyme complex is part of the antigen processing pathway via major histocompatibility complex I, MHC I, overview. Peptides, derived by proteasomal degradation are translocated by TAP into the ER lumen and afterwards loaded onto MHC class I molecules. The process is chaperoned by interaction of the peptide-loading complex (PLC). Assembly of high-affinity peptide-MHC complexes is catalyzed by the macromolecular peptide-loading complex (PLC), consisting of TAP1, TAP2, the chaperones tapasin (TSN), and calreticulin (CRT), the ER-resident disulfide isomerase ERp57, the MHC class I heavy chain and beta2-microglobulin) [Mus musculus, Homo sapiens, Rattus norvegicus]; monomeric as well as dimeric NBDs reveal an L-shaped molecule with two subdomains, a RecA-like domain (arm I) and an a-helical domain (arm II). The NBD harbors a P-loop Walker A motif, GXXGXGK(S/T)x, interacting with the alpha- and beta-phosphate of the bound ATP, a signature motif (C-Loop, LSGGQ), positioning the gamma-phosphate, and a conserved glutamate adjacent to the Walker B motif (PhiPhiPhiPhiD, with Phi being a hydrophobic residue), catalyzing the nucleophilic attack of the beta/gamma phosphoanhydride bond by a water molecule. In addition, the NBDs display a conserved histidine (H-loop, switch region) involved in ATP hydrolysis, a Q-Loop, which is suggested to sense the gamma-phosphate and to communicate with the TMDs, as well as the conserved D-Loop, displaying a contact-site within the NBD dimer interface. Walker A and Walker B as well as the H-loop and the Q-loop are arranged in arm I, while the signature motif is located in arm II. The ATP molecule is positioned by residues of the Walker A and Walker B motif and the C-loop of the opposite NBD. ATP binding results in a rigid body movement of arm I towards arm II, causing the largest conformational changes within the Q- and D-loop. The TAP complex is composed of two half-transporters, TAP1 (ABCB2) and TAP2 (ABCB3). Both subunits are essential and sufficient for ATP-dependent peptide translocation into the endoplasmic reticulum (ER) lumen. Biogenesis of the heterodimer requires the assembly of preexisting TAP1 with newly synthesized TAP2. Three-dimensional modeling of the core TAP complex, overview [Homo sapiens]; monomeric as well as dimeric NBDs reveal an L-shaped molecule with two subdomains, a RecA-like domain (arm I) and an a-helical domain (arm II). The NBD harbors a P-loop wWalker A motif, GXXGXGK(S/T)x, interacting with the alpha- and beta-phosphate of the bound ATP, a signature motif (C-Loop, LSGGQ), positioning the gamma-phosphate, and a conserved glutamate adjacent to the Walker B motif (PhiPhiPhiPhiD, with Phi being a hydrophobic residue), catalyzing the nucleophilic attack of the beta/gamma-phosphoanhydride bond by a water molecule. In addition, the NBDs display a conserved histidine (H-loop, switch region) involved in ATP hydrolysis, a Q-Loop, which is suggested to sense the gamma-phosphate and to communicate with the TMDs, as well as the conserved D-Loop, displaying a contact-site within the NBD dimer interface. Walker A and Walker B as well as the H-loop and the Q-loop are arranged in arm I, while the signature motif is located in arm II. The ATP molecule is positioned by residues of the Walker A and Walker B motif and the C-loop of the opposite NBD. ATP binding results in a rigid body movement of arm I towards arm II, causing the largest conformational changes within the Q- and D-loop. The TAP complex is composed of two half-transporters, TAP1 (ABCB2) and TAP2 (ABCB3). Both subunits are essential and sufficient for ATP-dependent peptide translocation into the endoplasmic reticulum (ER) lumen. Biogenesis of the heterodimer requires the assembly of preexisting TAP1 with newly synthesized TAP2. Three-dimensional modeling of the core TAP complex, overview [Mus musculus]
Function: monomeric as well as dimeric NBDs reveal an L-shaped molecule with two subdomains, a RecA-like domain (arm I) and an alpha-helical domain (arm II). The NBD harbors a P-loop wWalker A motif, GXXGXGK(S/T)x, interacting with the alpha- and beta-phosphate of the bound ATP, a signature motif (C-Loop, LSGGQ), positioning the gamma-phosphate, and a conserved glutamate adjacent to the Walker B motif (PhiPhiPhiPhiD, with Phi being a hydrophobic residue), catalyzing the nucleophilic attack of the b/gphosphoanhydride bond by a water molecule. In addition, the NBDs display a conserved histidine (H-loop, switch region) involved in ATP hydrolysis, a Q-Loop, which is suggested to sense the gamma-phosphate and to communicate with the TMDs, as well as the conserved D-Loop, displaying a contact-site within the NBD dimer interface. Walker A and Walker B as well as the H-loop and the Q-loop are arranged in arm I, while the signature motif is located in arm II. The ATP molecule is positioned by residues of the Walker A and Walker B motif and the C-loop of the opposite NBD. ATP binding results in a rigid body movement of arm I towards arm II, causing the largest conformational changes within the Q- and D-loop. The TAP complex is composed of two half-transporters, TAP1 (ABCB2) and TAP2 (ABCB3). Both subunits are essential and sufficient for ATP-dependent peptide translocation into the endoplasmic reticulum (ER) lumen. Biogenesis of the heterodimer requires the assembly of preexisting TAP1 with newly synthesized TAP2. Three-dimensional modeling of the core TAP complex, overview [Rattus norvegicus]; physiological function (a large and dynamic membrane-associated machinery orchestrates the translocation of antigenic peptides into the endoplasmic reticulum (ER) lumen for subsequent loading onto major histocompatibility complex (MHC) class I molecules. The peptide-loading complex, and ABC transporter, ensures that only high-affinity peptides, which guarantee longterm stability of MHC I complexes, are presented to T-lymphocytes. Adaptive immunity is dependent on surface display of the cellular proteome in the form of protein fragments, thus allowing efficient recognition of infected or malignant transformed cells. Mechanism of antigen translocation by the transporter associated with antigen processing and loading of MHC class I molecules in the ER, overview. The TAP complex is composed of two half-transporters, TAP1 (ABCB2) and TAP2 (ABCB3). Both subunits are essential and sufficient for ATP-dependent peptide translocation into the ER lumen. The ATP-binding cassette (ABC) transporter TAP represents a key checkpoint within the antigen-processing pathway. Affinity, specificity, and diversity are optimally combined in one translocation machinery. Thus, human, mouse, and rat TAP have different substrate specificities) [Homo sapiens]; physiological function (a large and dynamic membrane-associated machinery orchestrates the translocation of antigenic peptides into the endoplasmic reticulum (ER) lumen for subsequent loading onto major histocompatibility complex (MHC) class I molecules. The peptide-loading complex, and ABC transporter, ensures that only high-affinity peptides, which guarantee longterm stability of MHC I complexes, are presented to T-lymphocytes. Adaptive immunity is dependent on surface display of the cellular proteome in the form of protein fragments, thus allowing efficient recognition of infected or malignant transformed cells. Mechanism of antigen translocation by the transporter associated with antigen processing and loading of MHC class I molecules in the ER, overview. The TAP complex is composed of two half-transporters, TAP1 (ABCB2) and TAP2 (ABCB3). Both subunits are essential and sufficient for ATP-dependent peptide translocation into the ER lumen. The ATP-binding cassette (ABC) transporter TAP represents a key checkpoint within the antigen-processing pathway. Affinity, specificity, and diversity are optimally combined in one translocation machinery. Thus, human, mouse, and rat TAP have different substrate specificities. A functional polymorphism has been identified for rodent TAPs only. The rat TAPu isoform, similar to mouse TAP, prefers hydrophobic residues at the C-terminus of the peptide, while the rat TAPa isoform, which is comparable to human TAP, accepts hydrophobic and basic residues at this position. Mouse TAPs display not only slight differences in the C-terminal but also in the N-terminal positions) [Mus musculus, Rattus norvegicus]
Localisation: endoplasmic reticulum membrane (10 transmembrane helices for TAP1 and predicted 9-10 TMs for TAP2, membrane topology of TAP, overview) [Homo sapiens]; membrane (10 transmembrane (TM) helices for TAP1 and predicted 9-10 TMs for TAP2, membrane topology of TAP, overview) [Rattus norvegicus]; membrane (10 transmembrane helices for TAP1 and predicted 9-10 TMs for TAP2, membrane topology of TAP, overview) [Mus musculus]
Names used: ABC transporter TAP [Mus musculus, Homo sapiens, Rattus norvegicus]; ATP-binding cassette transporter TAP [Mus musculus, Homo sapiens, Rattus norvegicus]; peptide-loading complex [Mus musculus, Homo sapiens, Rattus norvegicus]; TAP [Mus musculus, Homo sapiens, Rattus norvegicus]; TAP1 [Mus musculus, Homo sapiens, Rattus norvegicus]; TAP2 [Mus musculus, Homo sapiens, Rattus norvegicus]

Russ, G.; Esquivel, F.; Yewdell, J.; Cresswell, P.; Spies, T.; Bennink, J. Assembly, intracellular localization, and nucleotide binding properties of the human peptide transporters TAP1 and TAP2 expressed by recombinant vaccinia viruses (1995), J. Biol. Chem., 270, 21312-21318 .
Organisms: Homo sapiens
Protein: TAP1 (Q03518), TAP2 (Q03519) (TAP1 and TAP2 subunits)
Natural substrates and products: ATP + H2O + antigen peptide[side 1] -> ADP + phosphate + antigen peptide[side 2]; GTP + H2O + antigen peptide[side 1] -> GDP + phosphate + antigen peptide[side 2] (less than 40% activity compared to ATP)
Substrates and products: no activity with CTP and UTP
Cofactors: ATP; GTP (it is likely that GTP also serves as a TAP ligand in vivo); TAP1 and TAP2 enzyme binding studies using 8-azido-[a-32P]ATP, revealing labeling of both TAP subunits, overview
Metals and ions: Ca2+ (activates); Mg2+ (required); the enhanced ATP binding observed when Mg2+ is supplemented with Ca21 is consistent with two possibilities: (1) the cytosolic domains possess a Ca2+ binding site in addition to the Mg2+ binding site, and (2) additional Ca2+-dependent factors in the extract contribute to ATP binding to TAP
Inhibitors (-): EDTA (complete inhibition, addition of excess Mg2+ to EDTA-containing samples restores labeling); incubation of detergent extracts at 37°C results in the rapid loss of TAP1 immunoreactivity, indicating either an unusual sensitivity to proteases or an irreversible conformation alteration; Nonidet P-40; Triton-X 100
Function: evolution (TAP1 and TAP2 are members of the ABC transporter family); the two subunits of the assembled complex present in detergent extracts photolabeled equally with 8-azido-[alpha-32P]ATP. Photolabeling of the two subunits is inhibited in parallel by various di- and trinucleotides, suggesting that their nucleotide binding sites function in a highly similar manner; physiological function (the transporter associated with antigen processing (TAP) transports short peptides from the cytosol to the endoplasmic reticulum, where peptides assemble with class I molecules of the major histocompatibility complex. TAP is comprised of two subunits, termed TAP1 and TAP2)
Localisation: endoplasmic reticulum membrane (TAP1 when expressed alone or with TAP2 is largely, if not exclusively, localized to the endoplasmic reticulum, confocal immunofluorescence microscopy. Immunofluorescence localization study of recombinant TAP in VV-TAP[112]-infected murine L929 cells)
Post-translational modification: glycoprotein (metabolic labeling with [2-3H]mannose demonstrates that TAP1 (but not TAP2) possesses Asn-linked oligosaccharides, but the lack of binding of [35S]methionine-labeled TAP to concanavalin A-agarose suggests that the glycosylated form represents a minor population of TAP1)
Variants: production of recombinant vaccinia viruses that direct synthesis of the TAP subunits, either individually or together. Virus-encoded TAP is rapidly and efficiently assembles (t1/2 of 5 min or less) by cells and does not spontaneously assemble in detergent extracts. Metabolic labeling with [2-3H]mannose demonstrates that TAP1 (but not TAP2) possesses Asn-linked oligosaccharides, but the lack of binding of [35S]methionine-labeled TAP to concanavalin A-agarose suggests that the glycosylated form represents a minor population of TAP1. The two subunits of the assembled complex present in detergent extracts photolabeled equally with 8-azido-[alpha-32P]ATP. Photolabeling of the two subunits is inhibited in parallel by various di- and trinucleotides, suggesting that their nucleotide binding sites function in a highly similar manner
pH optimum: 7.4 (assay at)
Temperature optimum: 37 °C (assay at)
Stability: incubation of detergent extracts at 37°C results in the rapid loss of TAP1 immunoreactivity, indicating either an unusual sensitivity to proteases or an irreversible conformation alteration
Cloning: human TAP1 (a allotype) and TAP2 (b allotype) genes, recombinant expression using Vaccinia virus (VV) constructs (rVVs encoding A/Puerto Rico/8/34 influenza virus HA and NP under the control of the VV p7.5 promoter) and human T2 an B6 cells, which are deficient for antigen processing, or murine L929 fibroblasts. VV-expressed TAP1 and TAP2 are functional, but only when expressed together
Names used: peptide transporter; TAP; TAP1; TAP2; transporter associated with antigen processing

Hinz, A.; Jedamzick, J.; Herbring, V.; Fischbach, H.; Hartmann, J.; Parcej, D.; Koch, J.; Tampe, R. Assembly and function of the major histocompatibility complex (MHC) I peptide-loading complex are conserved across higher vertebrates (2014), J. Biol. Chem., 289, 33109-33117 .
Organisms: Anas platyrhynchos, Bos taurus, Canis lupus familiaris, Coturnix japonica, Gallus gallus, Homo sapiens, Meleagris gallopavo, Mus musculus, Rattus norvegicus, Sus scrofa
Protein: TAP1 (Q2VQZ1), TAP2 (Q6JWQ3) (TAP1 and TAP2 subunits) [Anas platyrhynchos]; F1MVY8, TAP2 (Q32S33) (TAP1 and TAP2 subunits) [Bos taurus]; TAP1 (Q5W414), TAP2 (Q5W417) (TAP1 and TAP2 subunits) [Canis lupus familiaris]; TAP1 (Q76LI9), QTAP2 (Q9PWI8) (TAP1 and TAP2 subunits; Coturnix coturnix japonica) [Coturnix japonica]; B5BSK4, B5BSD5 (TAP1 and TAP2 subunits) [Gallus gallus]; TAP1 (Q03518), TAP2 (Q03519) (TAP1 and TAP2 subunits) [Homo sapiens]; LOC104913621 (B1N1D9), TAP2 (B1N1E0) (TAP1 and TAP2 subunits) [Meleagris gallopavo]; Tap1 (P21958), Tap2 (P36371) (subunits TAP1 and TAP2) [Mus musculus]; Tap1 (P36370), Tap2 (P36372) (TAP1 and TAP2 subunits) [Rattus norvegicus]; TAP1 (A5D9J3), A5D9J7 (TAP1 and TAP2 subunits) [Sus scrofa]
Natural substrates and products: ATP + H2O + antigen peptide[side 1] -> ADP + phosphate + antigen peptide[side 2] [Mus musculus, Homo sapiens, Rattus norvegicus, Bos taurus, Sus scrofa, Canis lupus familiaris, Anas platyrhynchos, Coturnix japonica, Gallus gallus, Meleagris gallopavo]
Substrates and products: ATP + H2O + RRYNASTEL[side 1] -> ADP + phosphate + RRYNASTEL[side 2] (synthetic peptide RRYNASTEL, fluorescence-labeled using 5-iodoacetamidofluorescein) [Homo sapiens]; ATP + H2O + RRYQKCTEL[side 1] -> ADP + phosphate + RRYQKCTEL[side 2] (synthetic peptide RRYQKCTEL, fluorescence-labeled using 5-iodoacetamidofluorescein) [Homo sapiens]; addition of exogenous ATP is required for peptide translocation by TAP, and translocation is not supported by nonhydrolyzable ATP analogues or ADP [Homo sapiens]
Cofactors: ATP [Mus musculus, Homo sapiens, Rattus norvegicus, Bos taurus, Sus scrofa, Canis lupus familiaris, Anas platyrhynchos, Coturnix japonica, Gallus gallus, Meleagris gallopavo]; ATP (addition of exogenous ATP is required for peptide translocation by TAP) [Homo sapiens]; translocation is not supported by nonhydrolyzable ATP analogues or ADP [Homo sapiens]
Metals and ions: Mg2+ (required) [Mus musculus, Homo sapiens, Rattus norvegicus, Bos taurus, Sus scrofa, Canis lupus familiaris, Anas platyrhynchos, Coturnix japonica, Gallus gallus, Meleagris gallopavo]
KM: peptide binding and translocation kinetics of recombinant wild-type and mutant TAP1 and TAP2 with fluorescence-labeled substrate peptides [Homo sapiens]
Function: evolution (TAP is a member of the ATP-binding cassette (ABC) family of transmembrane transport proteins) [Homo sapiens]; evolution (the assembly of TAP1, TAP2, and tapasin is conserved across mammals and birds, analysis using recombinant enzymes, overview. All avian TAP complexes can assemble chimeric PLC with subunits originating from different taxa. The transmembrane domain (TMD)0 of avian TAP2 is essential and sufficient for mediating the interaction with human tapasin, because all avian TAP1 subunits sequenced so far lack a TMD0, in analogy to human core-TAP1. The dimerization interface between avian and human TAP1 and TAP2 is complementary over a long distance in evolution. All TAP complexes are capable to assemble the peptide-loading complex via specific recruitment of tapasin, indicating that the modules required for assembly of the peptide-loading complex are conserved in evolution across different classes of jawed vertebrates. Avian TAP complexes are functional but not across taxa) [Anas platyrhynchos, Gallus gallus, Meleagris gallopavo]; evolution (the assembly of TAP1, TAP2, and tapasin is conserved across mammals and birds, analysis using recombinant enzymes, overview. All avian TAP complexes can assemble chimeric PLC with subunits originating from different taxa. The transmembrane domain (TMD)0 of avian TAP2 is essential and sufficient for mediating the interaction with human tapasin, because all avian TAP1 subunits sequenced so far lack a TMD0, in analogy to human core-TAP1. The dimerization interface between avian and human TAP1 and TAP2 is complementary over a long distance in evolution. All TAP complexes are capable to assemble the peptide-loading complex via specific recruitment of tapasin, indicating that the modules required for assembly of the peptide-loading complex are conserved in evolution across different classes of jawed vertebrates. Avian TAP complexes are functional but not across taxa. Chicken TAP1 is only functional in combination with avian TAP2 and not with endogenous or overexpressed human TAP2) [Coturnix japonica]; evolution (the assembly of TAP1, TAP2, and tapasin is conserved across mammals and birds, analysis using recombinant enzymes, overview. All TAP complexes are capable to assemble the peptide-loading complex via specific recruitment of tapasin, indicating that the modules required for assembly of the peptide-loading complex are conserved in evolution across different classes of jawed vertebrates) [Mus musculus, Rattus norvegicus, Bos taurus, Sus scrofa, Canis lupus familiaris]; evolution (the assembly of TAP1, TAP2, and tapasin is conserved across mammals and birds, analysis using recombinant enzymes, overview. The dimerization interface between avian and human TAP1 and TAP2 is complementary over a long distance in evolution. All TAP complexes are capable to assemble the peptide-loading complex via specific recruitment of tapasin, indicating that the modules required for assembly of the peptide-loading complex are conserved in evolution across different classes of jawed vertebrates) [Homo sapiens]; malfunction (the mutant TAP1 subunit is significantly impaired for nucleotide binding relative to wild-type TAP1. The identical mutation in TAP2 does not significantly impair nucleotide binding relative to wild-type TAP2. Both mutants, in combination with their wild-type partners, can bind peptides. Since the mutant TAP1 is significantly impaired for nucleotide binding, these results indicate that nucleotide binding to TAP1 is not a requirement for peptide binding to TAP complexes. Peptide translocation is undetectable for TAP1-TAP2(K509M) complexes, but low levels of translocation are detectable with TAP1(K544M)-TAP2 complexes. These results suggest an impairment in nucleotide hydrolysis by TAP complexes containing either mutant TAP subunit and indicate that the presence of one intact TAP nucleotide binding domain (NBD) is insufficient for efficient catalysis of peptide translocation) [Homo sapiens]
Function: recruitment of tapasin by TAP is essential for the assembly of the peptide-loading complex [Mus musculus, Homo sapiens, Rattus norvegicus, Bos taurus, Sus scrofa, Canis lupus familiaris]; recruitment of tapasin by TAP is essential for the assembly of the peptide-loading complex. All avian TAP complexes can assemble chimeric PLC with subunits originating from different taxa [Anas platyrhynchos, Gallus gallus, Meleagris gallopavo]; recruitment of tapasin by TAP is essential for the assembly of the peptide-loading complex. All avian TAP complexes can assemble chimeric PLC with subunits originating from different taxa, but chicken TAP1 is only functional in combination with avian TAP2 and not with endogenous or overexpressed human TAP2 [Coturnix japonica]; physiological function (antigen presentation to cytotoxic T-lymphocytes via major histocompatibility complex class I (MHC I) molecules depends on the heterodimeric transporter associated with antigen processing (TAP). For efficient antigen supply to MHCI molecules in the endoplasmic reticulum, TAP assembles a macromolecular peptide-loading complex (PLC) by recruiting tapasin) [Mus musculus, Homo sapiens, Rattus norvegicus, Bos taurus, Sus scrofa, Canis lupus familiaris, Anas platyrhynchos, Coturnix japonica, Gallus gallus, Meleagris gallopavo]; physiological function (the transporter associated with antigen processing (TAP) is a critical component of the major histocompatibility complex (MHC) class I antigen presentation. TAP functions to translocate peptides from the cytosol to the ER. Binding of peptides to newly synthesized MHC class I molecules in the endoplasmic reticulum (ER) stabilizes the MHC class I heterodimer and allows transit of MHC class I-peptide complexes to the cell surface for immune surveillance by T cells. Two structurally related subunits of the TAP transporter, TAP1 and TAP2, form a complex on the ER membrane that is necessary and sufficient for peptide translocation from the cytosol into the ER. The cytosolic face of TAP1zTAP2 complexes contains a binding site for peptides) [Homo sapiens]
Expression: up-regulated (tapasin has been shown to enhance the expression level of TAP1 and increase peptide transport by TAP complexes. But tapasin is not required for peptide binding by TAP1-TAP2 complexes or for translocation per se, since TAP1-TAP2 complexes expressed heterologously in insect cells can bind and transport peptides) [Homo sapiens]
Localisation: endoplasmic reticulum membrane [Mus musculus, Homo sapiens, Rattus norvegicus, Bos taurus, Sus scrofa, Canis lupus familiaris, Anas platyrhynchos, Coturnix japonica, Gallus gallus, Meleagris gallopavo]; microsome [Homo sapiens]
Source tissue: T-lymphocyte [Mus musculus, Homo sapiens, Rattus norvegicus, Bos taurus, Sus scrofa, Canis lupus familiaris, Anas platyrhynchos, Coturnix japonica, Gallus gallus, Meleagris gallopavo]
Variants: K509M (site-directed mutagenesis of TAP2 conserved lysine residue in the Walker A motif of the nucleotide binding domain (NBD), the mutant TAP2 subunit is not significantly impaired for nucleotide binding compared to wild-type TAP2) [Homo sapiens]; K544M (site-directed mutagenesis of TAP1 conserved lysine residue in the Walker A motif of the nucleotide binding domain (NBD), the mutant TAP1 subunit is significantly impaired for nucleotide binding relative to wild-type TAP1) [Homo sapiens]; recruitment of tapasin by TAP is essential for the assembly of the peptide-loading complex, achieved by transfecting HEK-293T cells with either mammalian or avian TAP1/TAP2 in various combinations with human tapasin. TAP complexes are subsequently tandem-affinity purified. All combinations of avian TAP1 and TAP2 lead to an identical increase of peptide-loaded MHC I surface expression of TAP-deficient cells [Anas platyrhynchos, Gallus gallus, Meleagris gallopavo]; recruitment of tapasin by TAP is essential for the assembly of the peptide-loading complex, achieved by transfecting HEK-293T cells with either mammalian or avian TAP1/TAP2 in various combinations with human tapasin. TAP complexes are subsequently tandem-affinity purified. All mammalian TAP1 and TAP2 restore MHC I surface expression in TAP-deficient cells. But expression of avian TAP2 and TAP1 in TAP1- and TAP2-deficient cells does not lead to up-regulation of MHC I surface expression [Homo sapiens]; recruitment of tapasin by TAP is essential for the assembly of the peptide-loading complex, achieved by transfecting HEK-293T cells with either mammalian or avian TAP1/TAP2 in various combinations with human tapasin. TAP complexes are subsequently tandem-affinity purified. All mammalian TAP1 and TAP2 restore MHC I surface expression in TAP-deficient cells. But expression of avian TAP2 and TAP1 in TAP1- and TAP2-deficient cells does not lead to upregulation of MHC I surface expression [Mus musculus, Rattus norvegicus, Bos taurus, Sus scrofa]; recruitment of tapasin by TAP is essential for the assembly of the peptide-loading complex, achieved by transfecting HEK-293T cells with either mammalian or avian TAP1/TAP2 in various combinations with human tapasin. TAP complexes are subsequently tandem-affinity purified. Chicken TAP1 is only functional in combination with avian TAP2 and not with endogenous or overexpressed human TAP2. All combinations of avian TAP1 and TAP2 lead to an identical increase of peptide-loaded MHC I surface expression of TAP-deficient cells [Coturnix japonica]; recruitment of tapasin by TAP is essential for the assembly of the peptide-loading complex, achieved by transfecting HEK293T cells with either mammalian or avian TAP1/TAP2 in various combinations with human tapasin. TAP complexes are subsequently tandem-affinity purified. All mammalian TAP1 and TAP2 restore MHC I surface expression in TAP-deficient cells. But expression of avian TAP2 and TAP1 in TAP1- and TAP2-deficient cells does not lead to upregulation of MHC I surface expression [Canis lupus familiaris]; the mutant TAP1 subunit is significantly impaired for nucleotide binding relative to wild-type TAP1. The identical mutation in TAP2 does not significantly impair nucleotide binding relative to wild-type TAP2. Both mutants, in combination with their wild-type partners, can bind peptides. Since the mutant TAP1 is significantly impaired for nucleotide binding, these results indicate that nucleotide binding to TAP1 is not a requirement for peptide binding to TAP complexes. Peptide translocation is undetectable for TAP1-TAP2(K509M) complexes, but low levels of translocation are detectable with TAP1(K544M)-TAP2 complexes. These results suggest an impairment in nucleotide hydrolysis by TAP complexes containing either mutant TAP subunit and indicate that the presence of one intact TAP nucleotide binding domain (NBD) is insufficient for efficient catalysis of peptide translocation [Homo sapiens]
Subunits: heterodimer [Mus musculus, Homo sapiens, Rattus norvegicus, Bos taurus, Sus scrofa, Canis lupus familiaris, Anas platyrhynchos, Coturnix japonica, Gallus gallus, Meleagris gallopavo]; TAP1 and TAP2 each comprise one membrane-spanning region with several membrane-spanning segments and one cytosolic nucleotide binding domain (NBD) [Homo sapiens]
pH optimum: 7.3-7.4 (assay at) [Homo sapiens]
Temperature optimum: 37 °C (assay at) [Homo sapiens]
Cloning: genes TAP1 and TAP2, DNA and amino acid sequence determination and analysis, recombinant expression from expression vectors pcDXc3YCH (TAP1) or pcDXc3CMS (TAP2) in HEK-293 cells. The plasmid pcDXc3YCH is generated by replacing eGFP and the streptavidin-binding peptide (SBP) with mVenus followed by a C8-tag (PRGPDRPEGIEE) and a His10-tag. In pcDXc3CMS, the region coding for eGFP is exchanged by mCerulean. The fluorescent proteins can be cleaved by human rhinovirus 3C protease. Coexpression of TAP1, TAP2, and tapasin [Coturnix japonica, Meleagris gallopavo]; genes TAP1 and TAP2, DNA and amino acid sequence determination and analysis, recombinant expression from expression vectors pcDXc3YCH (TAP1) or pcDXc3CMS (TAP2) in HEK-293 cells. The plasmid pcDXc3YCH is generated by replacing eGFP and the streptavidin-binding peptide (SBP) with mVenus followed by a C8-tag (PRGPDRPEGIEE) and a His10-tag. In pcDXc3CMS, the region coding for eGFP is exchanged by mCerulean. The fluorescent proteins can be cleaved by human rhinovirus 3C protease. Coexpression of TAP1, TAP2, and tapasin. Anas platyrhynchos TAP1 lacking its correct 3'-region does not express. TAP2 from Anas platyrhynchos is coexpressed with Gallus gallus TAP1 [Anas platyrhynchos]; genes TAP1 and TAP2, DNA and amino acid sequence determination and analysis, recombinant expression from expression vectors pcDXc3YCH (TAP1) or pcDXc3CMS (TAP2) in HEK-293 cells. The plasmid pcDXc3YCH is generated by replacing eGFP and the streptavidin-binding peptide (SBP) with mVenus followed by a C8-tag (PRGPDRPEGIEE) and a His10-tag. In pcDXc3CMS, the region coding for eGFP is exchanged by mCerulean. The fluorescent proteins can be cleaved by human rhinovirus 3C protease. Coexpression of TAP1, TAP2, and tapasin. from Anas platyrhynchos is coexpressed with Gallus gallus TAP1 [Gallus gallus]; genes TAP1 and TAP2, DNA and amino acid sequence determination and analysis, recombinant expression from expression vectors pcDXc3YCH (TAP1) or pcDXc3CMS (TAP2) in HEK-293 cells. The plasmid pcDXc3YCH is generated by replacing eGFP and the streptavidin-binding peptide (SBP) with mVenus followed by a C8-tag (PRGPDRPEGIEE) and a His10-tag. In pcDXc3CMS, the region coding for eGFP is exchanged by mCerulean. The fluorescent proteins can be cleaved by human rhinovirus 3C protease. Coexpression of TAP1, TAP2, and tapasin. TAP1-deficient BRE169 and TAP2-deficient STF169 cells are transfected with mammalian TAP1 or TAP2, respectively, which does not lead either to an upregulation of MHC I surface expression. Transfection of TAP1-negative BRE169 cells with TAP1 genes of various mammalian species leads to an upregulation of MHC I complexes at the cell surface by more than one order of magnitude [Bos taurus]; genes TAP1 and TAP2, DNA and amino acid sequence determination and analysis, recombinant expression from expression vectors pcDXc3YCH (TAP1) or pcDXc3CMS (TAP2) in HEK-293 cells. The plasmid pcDXc3YCH is generated by replacing eGFP and the streptavidin-binding peptide (SBP) with mVenus followed by a C8-tag (PRGPDRPEGIEE) and a His10-tag. In pcDXc3CMS, the region coding for eGFP is exchanged by mCerulean. The fluorescent proteins can be cleaved by human rhinovirus 3C protease. Coexpression of TAP1, TAP2, and tapasin. TAP1-deficient BRE169 and TAP2-deficient STF169 cells are transfected with mammalian TAP1 or TAP2, respectively. Transfection of TAP1-negative BRE169 cells with TAP1 genes of various mammalian species leads to a slight upregulation of MHC I complexes at the cell surface [Sus scrofa]; genes TAP1 and TAP2, DNA and amino acid sequence determination and analysis, recombinant expression from expression vectors pcDXc3YCH (TAP1) or pcDXc3CMS (TAP2) in HEK-293 cells. The plasmid pcDXc3YCH is generated by replacing eGFP and the streptavidin-binding peptide (SBP) with mVenus followed by a C8-tag (PRGPDRPEGIEE) and a His10-tag. In pcDXc3CMS, the region coding for eGFP is exchanged by mCerulean. The fluorescent proteins can be cleaved by human rhinovirus 3C protease. Coexpression of TAP1, TAP2, and tapasin. TAP1-deficient BRE169 and TAP2-deficient STF169 cells are transfected with mammalian TAP1 or TAP2, respectively. Transfection of TAP1-negative BRE169 cells with TAP1 genes of various mammalian species leads to an upregulation of MHC I complexes at the cell surface by more than one order of magnitude [Mus musculus, Rattus norvegicus, Canis lupus familiaris]
Cloning: genes TAP1 and TAP2, DNA and amino acid sequence determination and analysis, recombinant expression from expression vectors pcDXc3YCH (TAP1) or pcDXc3CMS (TAP2) in HEK-293 cells. The plasmid pcDXc3YCH is generated by replacing eGFP and the streptavidin-binding peptide (SBP) with mVenus followed by a C8-tag (PRGPDRPEGIEE) and a His10-tag. In pcDXc3CMS, the region coding for eGFP is exchanged by mCerulean. The fluorescent proteins can be cleaved by human rhinovirus 3C protease. Coexpression of TAP1, TAP2, and tapasin. TAP1-deficient BRE169 and TAP2-deficient STF169 cells are transfected with mammalian TAP1 or TAP2, respectively. Transfection of TAP1-negative BRE169 cells with TAP1 genes of various mammalian species leads to an upregulation of MHC I complexes at the cell surface by more than one order of magnitude. Avian TAP complexes are functional but not across taxa [Homo sapiens]; genes TAP1 and TAP2, recombinant expression of His-tagged wild-type and mutant TAP1 and TAP2 in Spodoptera frugiperda Sf21 insect cell microsomes via baculovirus transfection method [Homo sapiens]
Purification: recombinant TAP1, TAP2, and tapasin are copurified by tandem affinity chromatography, firstly via the streptavidin-binding tag of TAP2 and specific elution with biotin, and secondly via the C8-tag fused to TAP1 [Homo sapiens]; recombinant wild-type and mutant TAP1 and TAP2 from Spodoptera frugiperda Sf21 insect cells by microsome preparation and isolation [Homo sapiens]
Names used: TAP [Mus musculus, Homo sapiens, Rattus norvegicus, Bos taurus, Sus scrofa, Canis lupus familiaris, Anas platyrhynchos, Coturnix japonica, Gallus gallus, Meleagris gallopavo]; TAP1 [Mus musculus, Homo sapiens, Rattus norvegicus, Bos taurus, Sus scrofa, Canis lupus familiaris, Anas platyrhynchos, Coturnix japonica, Gallus gallus, Meleagris gallopavo]; TAP2 [Mus musculus, Homo sapiens, Rattus norvegicus, Bos taurus, Sus scrofa, Canis lupus familiaris, Anas platyrhynchos, Coturnix japonica, Gallus gallus, Meleagris gallopavo]; transporter associated with antigen processing [Mus musculus, Homo sapiens, Rattus norvegicus, Bos taurus, Sus scrofa, Canis lupus familiaris, Anas platyrhynchos, Coturnix japonica, Gallus gallus, Meleagris gallopavo]